Organism: Homo sapiens

Complexes listed under this subunit:
[this subunit] x2 [PDB; PDB:4uc4, PDB:7jm5]

Subunit: KDM4B